# hsa-miR-152-5p
Organism: Homo sapiens
Identifier: MIMAT0026479

Regulation collected from pathway and interaction resources:
1. EGR1 (Early growth response protein 1) induces transcription of hsa-miR-152-5p [TransmiR; PMID 25650716, 25703326]
2. BRCA1 (Breast cancer type 1 susceptibility protein) regulates transcription of hsa-miR-152-5p [TransmiR; PMID 22936386]
3. DNMT1 (DNA (cytosine-5)-methyltransferase 1) regulates transcription of hsa-miR-152-5p [TransmiR; PMID 22935141]
4. IL6 (Interleukin-6) represses transcription of hsa-miR-152-5p [TransmiR; PMID 20146264]